Drug: Amlodipine besylate and olmesartan medoxomil
KEGG drug D10285
Also called: Azor (TN)

Properties:
  Component: Amlodipine besilate, Olmesartan medoxomil

Efficacy:
  Antihypertensive

Diseases:
  Hypertension

Class:
  Cardiovascular agent
  DG01925  Renin-angiotensin system inhibitor
  DG03231  Antihypertensive

Classification:
  Anatomical Therapeutic Chemical (ATC) classification > C CARDIOVASCULAR SYSTEM > C09 AGENTS ACTING ON THE RENIN-ANGIOTENSIN SYSTEM > C09D ANGIOTENSIN II RECEPTOR BLOCKERS (ARBs), COMBINATIONS > C09DB Angiotensin II receptor blockers (ARBs) and calcium channel blockers > C09DB02 Olmesartan medoxomil and amlodipine
  USP drug classification > Cardiovascular Agents > Cardiovascular Agents, Combinations > Amlodipine Besylate/ Olmesartan Medoxomil
  Drug groups > Cardiovascular agent > DG01925  Renin-angiotensin system inhibitor
  Drug groups > Cardiovascular agent > DG03231  Antihypertensive
  Drug classes > Cardiovascular agent > DG03231  Antihypertensive

Comment:
  ATC code: C09DB02
  Product: D10285<US>

Cross-references:
  PubChem: 163312316
